BID: innate immunity interactions
Curated in InnateDB. Organism: Homo sapiens.

BID interacts with AHCYL1 (physical association). two hybrid, PMID 25416956
BID interacts with CHUK (physical association). anti tag coimmunoprecipitation, epithelial cell, embryonic kidney cell line, PMID 21552281
BID interacts with IKBKB (physical association). anti tag coimmunoprecipitation, epithelial cell, embryonic kidney cell line, PMID 21552281
BID interacts with NOD1 (physical association). anti tag coimmunoprecipitation, epithelial cell, embryonic kidney cell line, PMID 21552281
BID interacts with NOD2 (physical association). anti tag coimmunoprecipitation, epithelial cell, embryonic kidney cell line, PMID 21552281
BID interacts with REL (physical association). two hybrid, PMID 25416956
Cleavage reaction involving BID and CASP8 (cleavage). protease assay, PMID 18458084
Cleavage reaction involving BID and GZMB (protein cleavage; GZMB as enzyme, BID as enzyme target). protease assay, T cell, T-lymphocyte cell line, PMID 15569669; protease assay, PMID 17179148; protease assay, T cell, T-lymphocyte cell line, PMID 17283187; protease assay, PMID 10805722; protease assay, T cell, T-lymphocyte cell line, PMID 16415351; protease assay, PMID 12808108; protease assay, T cell, T-lymphocyte cell line, PMID 11696597; protease assay, T cell, T-lymphocyte cell line, PMID 15014070; protease assay, T cell, T-lymphocyte cell line, PMID 19103589
Cleavage reaction involving BID and GZMH (protein cleavage; GZMH as enzyme, BID as enzyme target). protease assay, T cell, T-lymphocyte cell line, PMID 17765974
IKBKG interacts with BID (physical association). anti tag coimmunoprecipitation, epithelial cell, embryonic kidney cell line, PMID 21552281